Text mining of the figure suggests these Drosophila melanogaster genes: Pi3K92E, tau, longevity, Ipp, Imp
Text mining of the figure suggests these Homo sapiens genes: WG, CTNNB1, KLHL27

Caption: Overview of molecular targets of lithium in D. melanogaster. In the fly, lithium (atomic number: 3, relative atomic weight: 6.94) is thought to inhibit two major targets: (i) Shaggy/GSK-3, which is also a target of the insulin signaling and the Wnt pathway, and (ii) IMP/IPP. In disease models of D. melanogaster, inactivation/phosphorylation of Shaggy/GSK-3 increases intracellular levels of the transcriptional factor Amardillo/β-Catenin, which is associated with decreasing levels of beta-amyloid and tau pathology as well as improvement of neuronal health. Li-induced inactivation of Shaggy can also increase levels of the transcription factor CncC/Nrf2, which is likely to be the cause of the observed longevity and xenobiotic stress resistance. Effects of Li on the circadian rhythm are not yet explained but are also associated with Shaggy-inhibition. Independently of Shaggy/GSK-3, Li increases neuronal signaling, as it promotes synaptic neurotransmitter vesicle release through inhibition of IMP/IPP. PI3K, phosphatidylinositol 3-kinase; dAkt, protein kinase B; Wnt/Wg, wingless; Shaggy/GSK-3, glycogen synthase kinase 3; IMP/IPP, Inositol monophosphatase/Inositol polyphosphate 1-phosphatase; CncC/Nrf, cap-n-collar C/Nuclear factor E2-related factor 2.
Paper: Drosophila melanogaster as a Model Organism to Study Lithium and Boron Bioactivity. Katharina Jans, et al. Int J Mol Sci. 2021 Nov;22(21):11710. PMC8584156, F3
Pathway figure: Drosophila melanogaster as a Model Organism to Study Lithium and Boron Bioactivity
